The iterative procedure used to reconstruct the genome-scale metabolic model ofS
iAK692: A genome-scale metabolic model of Spirulina platensis C1. Amornpan Klanchui, et al. BMC Syst Biol. 2012;6:71-71. PMC3430566, F1

The iterative procedure used to reconstruct the genome-scale metabolic model ofS. platensisC1. The draft of the metabolic network was automatically established using Pathway Tools software. The manual curation was performed based on a combination of Spirulina-related journal publications and biochemical books and databases. Missing reactions in the pathway were manually estimated and filled. Blast program was used in order to find a potential corresponding gene. The accepted network was further studied via a structural analysis and simulation based on the COBRA toolbox [,]

Text mining of the figure suggests these Homo sapiens genes: C1QC, C1QA, C1S, RASA1, C1R, CD48, C1QB
